Relations of Homo sapiens SNAI2 in PhosphoSitePlus, through Pathway Commons

SNAI2 has its phosphorylation controlled by CDK2 [PMID 22727060, 23851495, 24662826, 25855378]; GSK3B [PMID 22727060, 23851495, 24662826, 25855378]; LATS1 [PMID 35859006]; LATS2 [PMID 35859006]; MAPK1 [PMID 22727060, 23851495, 24662826, 25850435, 25855378]; PAK1 [PMID 28288135]; PAK4 [PMID 28288135, 29849120, 37596321].